Causal activity model. Organism: Xenopus laevis.

1. activity of fbrsl1.L [PMID 38501224]
   is causally upstream of or within step 2 (ventricular cardiac muscle tissue morphogenesis) [PMID 38501224]

2. ventricular cardiac muscle tissue morphogenesis
   part of: heart development [PMID 38501224]

Gene products: fbrsl1.L

Model: fbrsl1.L required for heart development in Xenopus